F;Mis;N
Organism: Homo sapiens
Source: CancerGeneCensus, mutation type

Members (48):
- ACVR2A, ASXL1, ATRX, AXIN2, B2M, BCORL1, BLM, BMPR1A, BRIP1, CDC73, CDH10, CDK12, CEBPA, CHD2, CHD4, CNOT3, CXCR4, DAXX, DDX3X, DICER1, ELF3, ERCC4, ERCC5, FH, GSK3B, HIF1A, KEAP1, KMT2D, LZTR1, MAX, NBN, NOTCH2, PALB2, PMS2, RAD21, RAD51D, RBM10, RPL5, RXRA, SDHB, SDHC, SH2B3, SMARCE1, SPEN, TET2, TGFBR2, TNFRSF14, ZNRF3